The Ras signaling pathway
Targeting the K-Ras/PDEδ Protein–Protein Interaction: The Solution for Ras-Driven Cancers or Just Another Therapeutic Mirage?. Brendan Frett, et al. ChemMedChem. ;8(10):1620-1622. PMC4666017, Scheme 1

A schematic representation of the Ras signaling pathway. Gefitinib (1) and vemurafenib (2) block upstream and downstream of Ras, respectively. Resistance to both treatments is commonly observed through modification in Ras signaling. Therefore, drugging Ras directly could lead to better treatment outcomes.

Candidate Homo sapiens genes, from OCR of the figure and alias matching: ARAF, MAPK1, MAPK13, RAF1, MAPK3, MAPK9, BRAF, MAPK8, MAPK11, MAPK14, NRAS, MAPK12, HRAS, KRAS, MAPK10, EGFR
